Caption: A: JMY is involved in oocyte maturation and asymmetric spindle migration, presumably via its actin nucleation promoting activity. B: Upon DNA damage, JMY have a tendency to nuclear accumulation, which is recruited to the promoters of p53 target genes and facilitates the p53 response.
Paper: JMY Functions as Actin Nucleation-Promoting Factor and Mediator for p53-Mediated DNA Damage in Porcine Oocytes. Zili Lin, et al. PLoS One. 2014;9(10):e109385. PMC4184845, F5
Pathway figure: JMY Functions as Actin Nucleation-Promoting Factor and Mediator for p53-Mediated DNA Damage in Porcine Oocytes
